PIP4K2A (phosphatidylinositol-5-phosphate 4-kinase, type II, alpha)
Signalling relations curated in SPIKE. Organism: Homo sapiens.

Interacts with: BTK [PMID 14614854]; TEC [PMID 14614854]; RAC1 [PMID 7629060]